SynGO synapse annotation of Rps19
Organism: Mus musculus
Type: Gene Ontology causal activity model
Rationale: The supplemental table S1 contains proteins identified in the PSD preparation (Synaptic junctional protein preparation). For proteins coming from datasets derived from PSD (detergent-resistant synaptic junctions) preparations without defined selection / enrichment of the pre- or postsynaptic compartment we cannot assign these proteins to excitatory and/or inhibitory nor to the presynapse or / and postsynapse without further information.. Experimental description: Briefly adult mouse brains (2-16 months, 20 animals, 10 g wet weight) were homogenized ... p. 915
Gene products: Rps19

Annotated activities:
1. activity of Rps19 [PMID 16452087]
   occurs in: synapse (part of brain) [PMID 16452087]